Compound: Mevinphos
KEGG compound C18688

[Properties]
* Formula: C7H13O6P
* Exact mass: 224.0450
* Mol weight: 224.15

[Classification]
* Pesticides > Pesticides > Insecticides > Organophosphorus insecticides

[Cross-references]
* CAS: 7786-34-7
* PubChem: 124489362
